ModelSEED biochemistry: EC 2.3.1 (part 3 of 11)

1278 reactions.

rxn46643 | unnamed reaction | CoA + H+ => Acetyl-CoA + D-Glucosamine phosphate | EC 2.3.1.4; dG'0 -274.9 +/- 1.9 kcal/mol (dGPredictor); MetaCyc GLUCOSAMINEPNACETYLTRANS-RXN; not balanced as written (MI:C:-8/H:-14/N:-1/O:-9/P:-1|CI:2)
rxn01719 | Acetyl-CoA:arylamine N-acetyltransferase | Acetyl-CoA + Aniline <=> CoA + N-Acetylarylamine | EC 2.3.1.5; dG'0 -7.1 +/- 0.8 kcal/mol (eQuilibrator); KEGG R02387
rxn07730 | R07940 | Paraxanthine => AFMU | EC 2.3.1.5; KEGG R07940; not balanced as written (MI:C:1/H:2/O:2)
rxn07826 | acetyl-CoA:2,4-diamino-6-nitrotoluene N-acetyltransferase | Acetyl-CoA + 2,4-Diamino-6-nitrotoluene <=> CoA + 4-Acetamido-2-amino-6-nitrotoluene | EC 2.3.1.5; dG'0 -7.1 +/- 0.8 kcal/mol (eQuilibrator); KEGG R08036
rxn11776 | acetyl-CoA: isoniazid N-acetyltransferase | Acetyl-CoA + Isoniazid => CoA + N-Acetylisoniazid | EC 2.3.1.5; KEGG R08248
rxn11778 | acetyl-CoA:acetylhydrazine N-acetyltransferase | Acetyl-CoA + Acetylhydrazine => CoA + Diacetylhydrazine | EC 2.3.1.5; KEGG R08250
rxn19196 | indoleamine N-acetyltransferase | Acetyl-CoA + 5 H+ + Aryl-Amines <=> CoA + N-Acetylarylamine | EC 2.3.1.5; MetaCyc ARYLAMINE-N-ACETYLTRANSFERASE-RXN; also called 2-naphthylamine N-acetyltransferase; 4-aminobiphenyl N-acetyltransferase; N-acetyltransferase (ambiguous); acetyl CoA-arylamine N-acetyltransferase; not balanced as written (MI:R:-5|CI:-5)
rxn41416 | unnamed reaction | Acetyl-CoA + Aryl-Amines <=> CoA + N-acetylarylamines | EC 2.3.1.5; MetaCyc ARYLAMINE-N-ACETYLTRANSFERASE-RXN; not balanced as written (CPDFORMERROR)
rxn00753 | Acetyl-CoA:choline O-acetyltransferase | Acetyl-CoA + Choline <=> CoA + Acetylcholine | EC 2.3.1.6; dG'0 -2.7 +/- 1.5 kcal/mol (openTECR); KEGG R01023; MetaCyc CHOLINE-O-ACETYLTRANSFERASE-RXN; Rhea 18821, 18822, 18823, 18824; also called choline O-acetyltransferase; choline acetylase; choline acetyltransferase
rxn42256 | unnamed reaction | CoA => Acetyl-CoA + Choline | EC 2.3.1.6; MetaCyc CHOLINE-O-ACETYLTRANSFERASE-RXN; not balanced as written (MI:C:-7/H:-16/N:-1/O:-2|CI:-1)
rxn01726 | Acetyl-CoA:carnitine O-acetyltransferase | Acetyl-CoA + Carnitine <=> CoA + O-Acetylcarnitine | EC 2.3.1.7; dG'0 -0.3 +/- 0.0 kcal/mol (openTECR); KEGG R02396; MetaCyc CARNITINE-O-ACETYLTRANSFERASE-RXN; BiGG CAT2, CSNAT, CSNATifm, CSNATirm, CSNATirp, CSNATm; Rhea 21136, 21137, 21138, 21139; also called CATC; Carnitine O-acetyltransferase; Putative carnitine O-acetyltransferase; acetyl-CoA-carnitine O-acetyltransferase
rxn15327 | Acetyl-CoA:carnitine O-acetyltransferase | Acetyl-CoA + Carnitine <=> CoA + O-Acetylcarnitine | EC 2.3.1.7; dG'0 -0.3 +/- 0.0 kcal/mol (openTECR); KEGG R02396; MetaCyc CARNITINE-O-ACETYLTRANSFERASE-RXN; BiGG CAT2, CSNAT, CSNATifm, CSNATirm, CSNATirp, CSNATm; Rhea 21136, 21137, 21138, 21139; also called CATC; Carnitine O-acetyltransferase; Putative carnitine O-acetyltransferase; acetyl-CoA-carnitine O-acetyltransferase; obsolete duplicate of rxn01726, rxn19259, rxn19260
rxn15328 | Acetyl-CoA:carnitine O-acetyltransferase | Acetyl-CoA + D-Carnitine <=> CoA + O-Acetylcarnitine | EC 2.3.1.7; dG'0 -0.3 +/- 0.0 kcal/mol (openTECR); KEGG R02396
rxn19259 | carnitine O-acetyltransferase | Acetyl-CoA + Carnitine <=> CoA + O-Acetylcarnitine | EC 2.3.1.7; dG'0 -0.3 +/- 0.0 kcal/mol (openTECR); KEGG R02396; MetaCyc CARNITINE-O-ACETYLTRANSFERASE-RXN; BiGG CAT2, CSNAT, CSNATifm, CSNATirm, CSNATirp, CSNATm; Rhea 21136, 21137, 21138, 21139; also called Acetyl-CoA:carnitine O-acetyltransferase; CATC; Putative carnitine O-acetyltransferase; acetyl-CoA-carnitine O-acetyltransferase; obsolete duplicate of rxn01726, rxn15327, rxn19260
rxn19260 | carnitine O-acetyltransferase | Acetyl-CoA + Carnitine <=> CoA + O-Acetylcarnitine | EC 2.3.1.7; dG'0 -0.3 +/- 0.0 kcal/mol (openTECR); KEGG R02396; MetaCyc CARNITINE-O-ACETYLTRANSFERASE-RXN; BiGG CAT2, CSNAT, CSNATifm, CSNATirm, CSNATirp, CSNATm; Rhea 21136, 21137, 21138, 21139; also called Acetyl-CoA:carnitine O-acetyltransferase; CATC; Putative carnitine O-acetyltransferase; acetyl-CoA-carnitine O-acetyltransferase; obsolete duplicate of rxn01726, rxn15327, rxn19259
rxn45929 | unnamed reaction | Butyryl-CoA + Carnitine <=> CoA + O-butanoyl-L-carnitine | EC 2.3.1.7; dG'0 -0.7 +/- 0.4 kcal/mol (eQuilibrator); MetaCyc RXN-18368; Rhea 44980, 44981, 44982, 44983
rxn00173 | acetyl-CoA:phosphate acetyltransferase | Phosphate + Acetyl-CoA <=> CoA + Acetylphosphate | EC 2.3.1.8; dG'0 2.9 +/- 0.2 kcal/mol (openTECR); KEGG R00230; MetaCyc PHOSACETYLTRANS-RXN; BiGG PTA, PTAr; Rhea 19521, 19522, 19523, 19524; also called Acetyl-CoA:orthophosphate acetyltransferase; Phosphate acetyltransferase; Phosphoacylase; Phosphotransacetylase
rxn20541 | phosphate acetyltransferase | Phosphate + Acetyl-CoA <=> CoA + Acetylphosphate | EC 2.3.1.8; dG'0 2.9 +/- 0.2 kcal/mol (openTECR); KEGG R00230; MetaCyc PHOSACETYLTRANS-RXN; BiGG PTA, PTAr; Rhea 19521, 19522, 19523, 19524; also called Acetyl-CoA:orthophosphate acetyltransferase; Phosphoacylase; Phosphotransacetylase; acetyl-CoA:phosphate acetyltransferase; obsolete duplicate of rxn00173, rxn28067, rxn28068, rxn34298
rxn28067 | Phosphotransacetylase | Phosphate + Acetyl-CoA <=> CoA + Acetylphosphate | EC 2.3.1.8; dG'0 2.9 +/- 0.2 kcal/mol (openTECR); KEGG R00230; MetaCyc PHOSACETYLTRANS-RXN; BiGG PTA, PTAr; Rhea 19521, 19522, 19523, 19524; also called Acetyl-CoA:orthophosphate acetyltransferase; Phosphate acetyltransferase; Phosphoacylase; acetyl-CoA:phosphate acetyltransferase; obsolete duplicate of rxn00173, rxn20541, rxn28068, rxn34298
rxn28068 | Phosphotransacetylase | Phosphate + Acetyl-CoA <=> CoA + Acetylphosphate | EC 2.3.1.8; dG'0 2.9 +/- 0.2 kcal/mol (openTECR); KEGG R00230; MetaCyc PHOSACETYLTRANS-RXN; BiGG PTA, PTAr; Rhea 19521, 19522, 19523, 19524; also called Acetyl-CoA:orthophosphate acetyltransferase; Phosphate acetyltransferase; Phosphoacylase; acetyl-CoA:phosphate acetyltransferase; obsolete duplicate of rxn00173, rxn20541, rxn28067, rxn34298
rxn34298 | acetyl-CoA:phosphate acetyltransferase | Phosphate + Acetyl-CoA <=> CoA + Acetylphosphate | EC 2.3.1.8; dG'0 2.9 +/- 0.2 kcal/mol (openTECR); KEGG R00230; MetaCyc PHOSACETYLTRANS-RXN; BiGG PTA, PTAr; Rhea 19521, 19522, 19523, 19524; also called Acetyl-CoA:orthophosphate acetyltransferase; Phosphate acetyltransferase; Phosphoacylase; Phosphotransacetylase; obsolete duplicate of rxn00173, rxn20541, rxn28067, rxn28068
rxn00178 | Acetyl-CoA:acetyl-CoA C-acetyltransferase | 2 Acetyl-CoA <=> CoA + Acetoacetyl-CoA | EC 2.3.1.9; dG'0 5.7 +/- 0.6 kcal/mol (openTECR); KEGG R00238; MetaCyc ACETYL-COA-ACETYLTRANSFER-RXN; BiGG AACOAT, ACACT1, ACACT1m, ACACT1r, ERG10, KAT1; Rhea 21036, 21037, 21038, 21039; also called 2-methylacetoacetyl-CoA thiolase [misleading]; 3-oxothiolase; Acetoacetyl_CoA_C_acety_transferase; acetoacetyl-CoA thiolase
rxn19031 | beta-acetoacetyl coenzyme A thiolase | 2 Acetyl-CoA <=> CoA + Acetoacetyl-CoA | EC 2.3.1.9; dG'0 5.7 +/- 0.6 kcal/mol (openTECR); KEGG R00238; MetaCyc ACETYL-COA-ACETYLTRANSFER-RXN; BiGG AACOAT, ACACT1, ACACT1m, ACACT1r, ERG10, KAT1; Rhea 21036, 21037, 21038, 21039; also called 2-methylacetoacetyl-CoA thiolase [misleading]; 3-oxothiolase; Acetoacetyl_CoA_C_acety_transferase; Acetyl-CoA:acetyl-CoA C-acetyltransferase; obsolete duplicate of rxn00178, rxn31209, rxn31210
rxn23003 | RXN-12561.c | Acetyl-CoA + Propionyl-CoA <=> CoA + beta-ketovaleryl-CoA | EC 2.3.1.9; dG'0 8.1 +/- 0.7 kcal/mol (eQuilibrator); MetaCyc RXN-12561
rxn31209 | acetyl-CoA C-acyltransferase, putative / 3-ketoacyl-CoA thiolase, putative | 2 Acetyl-CoA <=> CoA + Acetoacetyl-CoA | EC 2.3.1.9; dG'0 5.7 +/- 0.6 kcal/mol (openTECR); KEGG R00238; MetaCyc ACETYL-COA-ACETYLTRANSFER-RXN; BiGG AACOAT, ACACT1, ACACT1m, ACACT1r, ERG10, KAT1; Rhea 21036, 21037, 21038, 21039; also called 2-methylacetoacetyl-CoA thiolase [misleading]; 3-oxothiolase; Acetoacetyl_CoA_C_acety_transferase; Acetyl-CoA:acetyl-CoA C-acetyltransferase; obsolete duplicate of rxn00178, rxn19031, rxn31210
rxn31210 | acetyl-CoA C-acyltransferase, putative / 3-ketoacyl-CoA thiolase, putative | 2 Acetyl-CoA <=> CoA + Acetoacetyl-CoA | EC 2.3.1.9; dG'0 5.7 +/- 0.6 kcal/mol (openTECR); KEGG R00238; MetaCyc ACETYL-COA-ACETYLTRANSFER-RXN; BiGG AACOAT, ACACT1, ACACT1m, ACACT1r, ERG10, KAT1; Rhea 21036, 21037, 21038, 21039; also called 2-methylacetoacetyl-CoA thiolase [misleading]; 3-oxothiolase; Acetoacetyl_CoA_C_acety_transferase; Acetyl-CoA:acetyl-CoA C-acetyltransferase; obsolete duplicate of rxn00178, rxn19031, rxn31209
rxn01349 | acetyl-CoA:hydrogen-sulfide S-acetyltransferase | CoA + Thioacetate => Acetyl-CoA + H2S | EC 2.3.1.10; KEGG R01850; MetaCyc HYDROGEN-SULFIDE-S-ACETYLTRANSFERASE-RXN; Rhea 16625, 16626, 16627, 16628; also called Hydrogen-sulfide S-acetyltransferase; hydrogen-sulfide S-acetyltransferase; hydrogen-sulfide acetyltransferase
rxn02607 | Acetyl-CoA:thioethanolamine S-acetyltransferase | Acetyl-CoA + Cysteamine <=> CoA + S-Acetylthioethanolamine | EC 2.3.1.11; dG'0 2.7 +/- 0.4 kcal/mol (eQuilibrator); KEGG R03668; MetaCyc THIOETHANOLAMINE-S-ACETYLTRANSFERASE-RXN; Rhea 23280, 23281, 23282, 23283; also called acetyl-CoA:2-aminoethanethiol S-acetyltransferase; thioethanolamine S-acetyltransferase; thioethanolamine acetyltransferase; thioltransacetylase B
rxn01871 | acetyl-CoA:enzyme N6-(dihydrolipoyl)lysine S-acetyltransferase | Acetyl-CoA + Dihydrolipoamide <=> CoA + S-Acetyldihydrolipoamide | EC 2.3.1.12; dG'0 4.2 +/- 0.4 kcal/mol (eQuilibrator); KEGG R02569; MetaCyc DIHYDLIPACETRANS-RXN; BiGG LAT1, PDHbr; also called Dihydrolipoyllysine-residue acetyltransferase component of pyruvate dehydrogenase complex; dihydrolipoamide acetyltransferase component of PDH complex; pyruvate dehydrogenase (dihydrolipoamide acetyltransferase); pyruvate dehydrogenase (dihydrolipoamide) reversible
rxn19485 | DIHYDLIPACETRANS-RXN.c | Acetyl-CoA + Dihydrolipoamide <=> CoA + S-Acetyldihydrolipoamide | EC 2.3.1.12; dG'0 4.2 +/- 0.4 kcal/mol (eQuilibrator); KEGG R02569; MetaCyc DIHYDLIPACETRANS-RXN; BiGG LAT1, PDHbr; also called Dihydrolipoyllysine-residue acetyltransferase component of pyruvate dehydrogenase complex; acetyl-CoA:enzyme N6-(dihydrolipoyl)lysine S-acetyltransferase; dihydrolipoamide acetyltransferase component of PDH complex; pyruvate dehydrogenase (dihydrolipoamide acetyltransferase); obsolete duplicate of rxn01871, rxn30149, rxn34255, rxn38077
rxn25978 | dihydrolipoyl acetyltransferase | Acetyl-CoA + Pyruvate-dehydrogenase-dihydrolipoate <=> CoA + Pyruvate-dehydrogenase-acetylDHlipoyl | EC 2.3.1.12; MetaCyc RXN-22436, RXN0-1133; also called Dihydrolipoamide S-acetyltransferase; Lipoate acetyltransferase; Thioltransacetylase A; acetyl-CoA:dihydrolipoamide S-acetyltransferase
rxn28551 | Lipoate acetyltransferase | Acetyl-CoA + Pyruvate-dehydrogenase-dihydrolipoate <=> CoA + Pyruvate-dehydrogenase-acetylDHlipoyl | EC 2.3.1.12; MetaCyc RXN-22436, RXN0-1133; also called Dihydrolipoamide S-acetyltransferase; Thioltransacetylase A; acetyl-CoA:dihydrolipoamide S-acetyltransferase; acetyl-CoA:enzyme 6-N-(dihydrolipoyl)lysine S-acetyltransferase; obsolete duplicate of rxn25978, rxn28552, rxn38514
rxn28552 | Lipoate acetyltransferase | Acetyl-CoA + Pyruvate-dehydrogenase-dihydrolipoate <=> CoA + Pyruvate-dehydrogenase-acetylDHlipoyl | EC 2.3.1.12; MetaCyc RXN-22436, RXN0-1133; also called Dihydrolipoamide S-acetyltransferase; Thioltransacetylase A; acetyl-CoA:dihydrolipoamide S-acetyltransferase; acetyl-CoA:enzyme 6-N-(dihydrolipoyl)lysine S-acetyltransferase; obsolete duplicate of rxn25978, rxn28551, rxn38514
rxn30149 | Dihydrolipoyllysine-residue acetyltransferase component of pyruvate dehydrogenase complex, mitochondrial | Acetyl-CoA + Dihydrolipoamide <=> CoA + S-Acetyldihydrolipoamide | EC 2.3.1.12; dG'0 4.2 +/- 0.4 kcal/mol (eQuilibrator); KEGG R02569; MetaCyc DIHYDLIPACETRANS-RXN; BiGG LAT1, PDHbr; also called Dihydrolipoyllysine-residue acetyltransferase component of pyruvate dehydrogenase complex; acetyl-CoA:enzyme N6-(dihydrolipoyl)lysine S-acetyltransferase; dihydrolipoamide acetyltransferase component of PDH complex; pyruvate dehydrogenase (dihydrolipoamide acetyltransferase); obsolete duplicate of rxn01871, rxn19485, rxn34255, rxn38077
rxn34255 | pyruvate dehydrogenase (dihydrolipoamide acetyltransferase) | CoA + S-Acetyldihydrolipoamide <=> Acetyl-CoA + Dihydrolipoamide | EC 2.3.1.12; dG'0 -4.2 +/- 0.4 kcal/mol (eQuilibrator); KEGG R02569; MetaCyc DIHYDLIPACETRANS-RXN; BiGG LAT1, PDHbr; also called Dihydrolipoyllysine-residue acetyltransferase component of pyruvate dehydrogenase complex; acetyl-CoA:enzyme N6-(dihydrolipoyl)lysine S-acetyltransferase; dihydrolipoamide acetyltransferase component of PDH complex; pyruvate dehydrogenase (dihydrolipoamide) reversible; obsolete duplicate of rxn01871, rxn19485, rxn30149, rxn38077
rxn38077 | DIHYDLIPACETRANS-RXN.e | Acetyl-CoA + Dihydrolipoamide <=> CoA + S-Acetyldihydrolipoamide | EC 2.3.1.12; dG'0 4.2 +/- 0.4 kcal/mol (eQuilibrator); KEGG R02569; MetaCyc DIHYDLIPACETRANS-RXN; BiGG LAT1, PDHbr; also called Dihydrolipoyllysine-residue acetyltransferase component of pyruvate dehydrogenase complex; acetyl-CoA:enzyme N6-(dihydrolipoyl)lysine S-acetyltransferase; dihydrolipoamide acetyltransferase component of PDH complex; pyruvate dehydrogenase (dihydrolipoamide acetyltransferase); obsolete duplicate of rxn01871, rxn19485, rxn30149, rxn34255
rxn38514 | RXN0-1133.e | Acetyl-CoA + Pyruvate-dehydrogenase-dihydrolipoate <=> CoA + Pyruvate-dehydrogenase-acetylDHlipoyl | EC 2.3.1.12; MetaCyc RXN-22436, RXN0-1133; also called Dihydrolipoamide S-acetyltransferase; Lipoate acetyltransferase; Thioltransacetylase A; acetyl-CoA:dihydrolipoamide S-acetyltransferase; obsolete duplicate of rxn25978, rxn28551, rxn28552
rxn04073 | phenylacetyl-CoA:glycine N-phenylacetyltransferase | Glycine + Phenylacetyl-CoA <=> CoA + H+ + Phenylacetylglycine | EC 2.3.1.13, 2.3.1.192; dG'0 -4.9 +/- 0.7 kcal/mol (eQuilibrator); KEGG R05841; MetaCyc RXN-10821; Rhea 27850, 27851, 27852, 27853; also called GAT (gene name); arylacetyl-CoA N-acyltransferase; arylacetyltransferase; glycine N-phenylacetyltransferase
rxn05835 | Acyl-CoA:glycine N-acyltransferase | Glycine + Acyl-CoA <=> CoA + H+ + N-Acylglycine | EC 2.3.1.13; KEGG R00395
rxn19857 | glycine N-acyltransferase | Glycine + ACYL-COA <=> CoA + H+ + CPD-426 | EC 2.3.1.13; MetaCyc GLYCINE-N-ACYLTRANSFERASE-RXN; also called acyl-CoA:glycine N-acyltransferase; glycine acyltransferase; glycine-N-acylase
rxn01878 | Phenylacetyl-CoA:L-glutamine alpha-N-phenylacetyltransferase | L-Glutamine + Phenylacetyl-CoA <=> CoA + H+ + alpha-N-Phenylacetyl-L-glutamine | EC 2.3.1.14; KEGG R02576; MetaCyc GLUTAMINE-N-PHENYLACETYLTRANSFERASE-RXN; Rhea 21844, 21845, 21846, 21847; also called glutamine N-phenylacetyltransferase; glutamine phenylacetyltransferase; phenylacetyl-CoA:L-glutamine N-acetyltransferase
rxn03267 | Phenylacetyl-CoA:L-glutamine alpha-N-phenylacetyltransferase | L-Glutamate + 4-Hydroxyphenylacetyl-CoA <=> CoA + H+ + p-Hydroxyphenylacetylglutamate | EC 2.3.1.14; KEGG R04776
rxn19834 | glutamine phenylacetyltransferase | L-Glutamine + Phenylacetyl-CoA <=> CoA + H+ + alpha-N-Phenylacetyl-L-glutamine | EC 2.3.1.14; KEGG R02576; MetaCyc GLUTAMINE-N-PHENYLACETYLTRANSFERASE-RXN; Rhea 21844, 21845, 21846, 21847; also called Phenylacetyl-CoA:L-glutamine alpha-N-phenylacetyltransferase; glutamine N-phenylacetyltransferase; phenylacetyl-CoA:L-glutamine N-acetyltransferase; phenylacetyl-CoA:L-glutamine alpha-N-phenylacetyltransferase; obsolete duplicate of rxn01878
rxn05269 | G3POA_BS | Glycerol-3-phosphate + 0.1 Palmitoyl-CoA + 0.03 strcoa + 0.03 Myristoyl-CoA + 0.07 fa11coa + 0.17 fa12coa + 0.01 fa1coa + 0.2 fa3coa + 0.34 fa4coa + 0.05 fa6coa <=> CoA + 0.84 H+ + 0.01 1ag3p_BS | EC 2.3.1.15; also called glycerol-3-phosphate O-acyltransferase
rxn05901 | acyl-CoA:sn-glycerol-3-phosphate 1-O-acyltransferase | H+ + Glycerol-3-phosphate + Acyl-CoA <=> CoA + 1-Acyl-sn-glycerol 3-phosphate | EC 2.3.1.15; KEGG R00851; BiGG G3POA; not balanced as written (MI:C:17/H:32/R:-1|CI:-1)
rxn06191 | 2,3-Dehydroacyl-CoA:sn-glycerol-3-phosphate O-acyltransferase | Glycerol-3-phosphate + Dehydroacyl-CoA <=> CoA + 1-Acyl-sn-glycerol 3-phosphate | EC 2.3.1.15; KEGG R02617; not balanced as written (MI:C:15/H:31/R:-1)
rxn08546 | glycerol-3-phosphate acyltransferase (C12:0) | Glycerol-3-phosphate + Dodecanoyl-ACP <=> ACP + 1-dodecanoyl-sn-glycerol 3-phosphate | EC 2.3.1.15; BiGG G3PAT120
rxn08547 | glycerol-3-phosphate acyltransferase (C14:0) | Glycerol-3-phosphate + Myristoyl-ACP <=> ACP + 1-tetradecanoyl-sn-glycerol 3-phosphate | EC 2.3.1.15; BiGG G3PAT140
rxn08548 | glycerol-3-phosphate acyltransferase (C14:1) | 2 H+ + Glycerol-3-phosphate + Tetradecenoyl-ACP <=> ACP + 1-tetradec-7-enoyl-sn-glycerol 3-phosphate | EC 2.3.1.15; BiGG G3PAT141; not balanced as written (CI:-2)
rxn08549 | glycerol-3-phosphate acyltransferase (C16:0) | 2 H+ + Glycerol-3-phosphate + Palmitoyl-ACP <=> ACP + 1-hexadecanoyl-sn-glycerol 3-phosphate | EC 2.3.1.15; BiGG G3PAT160; not balanced as written (CI:-1)
rxn08550 | glycerol-3-phosphate acyltransferase (C16:1) | 2 H+ + Glycerol-3-phosphate + Hexadecenoyl-ACP <=> ACP + 1-hexadec-9-enoyl-sn-glycerol 3-phosphate | EC 2.3.1.15; BiGG G3PAT161; not balanced as written (CI:-2)
rxn08551 | glycerol-3-phosphate acyltransferase (C18:0) | H+ + Glycerol-3-phosphate + Octadecanoyl-ACP <=> ACP + 1-octadecanoyl-sn-glycerol 3-phosphate | EC 2.3.1.15; BiGG G3PAT180; not balanced as written (CI:-1)
rxn08552 | glycerol-3-phosphate acyltransferase (C18:1) | 2 H+ + Glycerol-3-phosphate + Octadecenoyl-ACP <=> ACP + 1-octadec-11-enoyl-sn-glycerol 3-phosphate | EC 2.3.1.15; BiGG G3PAT181; not balanced as written (CI:-2)
rxn10202 | glycerol-3-phosphate: acyl-coa acyltransferase (16:0) | H+ + Glycerol-3-phosphate + Palmitoyl-CoA <=> CoA + 1-hexadecanoyl-sn-glycerol 3-phosphate | EC 2.3.1.15; also called palmitoyl-glycerol-3-phosphate O-acyltransferase
rxn10203 | myristoyl-glycerol-3-phosphate O-acyltransferase | Glycerol-3-phosphate + Myristoyl-CoA <=> CoA + 1-tetradecanoyl-sn-glycerol 3-phosphate | EC 2.3.1.15; dG'0 0.2 +/- 0.6 kcal/mol (eQuilibrator); Rhea 35731, 35732, 35733, 35734
rxn10204 | acyl-CoA:sn-glycerol-3-phosphate 1-O-acyltransferase | Glycerol-3-phosphate + strcoa <=> CoA + 1-octadecanoyl-sn-glycerol 3-phosphate | EC 2.3.1.15; dG'0 0.2 +/- 0.6 kcal/mol (eQuilibrator); MetaCyc RXN-1381; Rhea 37195, 37196, 37197, 37198; also called 3-glycerophosphate acyltransferase; ACP:sn-glycerol-3-phosphate acyltransferase; alpha-glycerophosphate acyltransferase; glycerol 3-phosphate acyltransferase
rxn10205 | isoheptadecanoyl-glycerol-3-phosphate O-acyltransferase | Glycerol-3-phosphate + fa11coa <=> CoA + 1-isoheptadecanoyl-sn-glycerol 3-phosphate | EC 2.3.1.15
rxn10206 | anteisoheptadecanoyl-glycerol-3-phosphate O-acyltransferase | Glycerol-3-phosphate + fa12coa <=> CoA + 1-anteisoheptadecanoyl-sn-glycerol 3-phosphate | EC 2.3.1.15
rxn10207 | isotetradecanoyl-glycerol-3-phosphate O-acyltransferase | Glycerol-3-phosphate + fa1coa <=> CoA + 1-isotetradecanoyl-sn-glycerol 3-phosphate | EC 2.3.1.15
rxn10208 | isopentadecanoyl-glycerol-3-phosphate O-acyltransferase | Glycerol-3-phosphate + fa3coa <=> CoA + 1-isopentadecanoyl-sn-glycerol 3-phosphate | EC 2.3.1.15
rxn10209 | anteisopentadecanoyl-glycerol-3-phosphate O-acyltransferase | Glycerol-3-phosphate + fa4coa <=> CoA + 1-anteisopentadecanoyl-sn-glycerol 3-phosphate | EC 2.3.1.15
rxn10210 | isohexadecanoyl-glycerol-3-phosphate O-acyltransferase | Glycerol-3-phosphate + fa6coa <=> CoA + 1-isohexadecanoyl-sn-glycerol 3-phosphate | EC 2.3.1.15
rxn10410 | glycerol-3-phosphate O-acyltransferase | Glycerol-3-phosphate + 0.1 Palmitoyl-CoA + 0.03 strcoa + 0.03 Myristoyl-CoA + 0.07 Iso-C17:0 CoA + 0.17 Anteiso-C17:0 CoA + 0.01 Iso-C14:0 CoA + 0.2 Iso-C15:0 CoA + 0.34 Anteiso-C15:0 CoA + 0.05 Iso-C16:0 CoA <=> CoA + 0.84 H+ + 0.01 1ag3p_BS | EC 2.3.1.15
rxn14401 | acyl-ACP:sn-glycerol-3-phosphate 1-O-acyltransferase | Glycerol-3-phosphate + Acyl-[acyl-carrier protein] <=> 1-Acyl-sn-glycerol 3-phosphate + ACP | EC 2.3.1.15; KEGG R09380; not balanced as written (MI:C:26/H:50/N:2/O:7/P:1/R:-1|CI:-2)
rxn20934 | acyl-ACP:sn-glycerol-3-phosphate 1-O-acyltransferase | Glycerol-3-phosphate + Acyl-[acyl-carrier protein] <=> ACP + ACYL-SN-GLYCEROL-3P | EC 2.3.1.15; MetaCyc RXN-10462; also called Glycerol-3-phosphate O-acyltransferase; not balanced as written (MI:C:9/H:17/N:2/O:7/P:1|CI:-2)
rxn20935 | acyl-ACP:sn-glycerol-3-phosphate 1-O-acyltransferase | Glycerol-3-phosphate + Acyl-[acyl-carrier protein] <=> ACP + ACYL-SN-GLYCEROL-3P | EC 2.3.1.15; MetaCyc RXN-10462; also called Glycerol-3-phosphate O-acyltransferase; not balanced as written (MI:C:9/H:17/N:2/O:7/P:1|CI:-2); obsolete duplicate of rxn20934, rxn27901, rxn27902, rxn27903, rxn37683, rxn38288
rxn23669 | acyl-CoA:sn-glycerol-3-phosphate 1-O-acyltransferase | Glycerol-3-phosphate + Fatty-Acyl-CoA <=> CoA + ACYL-SN-GLYCEROL-3P | EC 2.3.1.15; MetaCyc RXN-1381; also called 3-glycerophosphate acyltransferase; ACP:sn-glycerol-3-phosphate acyltransferase; alpha-glycerophosphate acyltransferase; glycerol 3-phosphate acyltransferase
rxn23672 | acyl-CoA:sn-glycerol-3-phosphate 1-O-acyltransferase | Glycerol-3-phosphate + Fatty-Acyl-CoA <=> CoA + ACYL-SN-GLYCEROL-3P | EC 2.3.1.15; MetaCyc RXN-1381; also called 3-glycerophosphate acyltransferase; ACP:sn-glycerol-3-phosphate acyltransferase; alpha-glycerophosphate acyltransferase; glycerol 3-phosphate acyltransferase; obsolete duplicate of rxn23669, rxn28231, rxn28236, rxn28241, rxn37763, rxn38355
rxn27901 | acyl-ACP:sn-glycerol-3-phosphate 1-O-acyltransferase | Glycerol-3-phosphate + Acyl-[acyl-carrier protein] <=> ACP + ACYL-SN-GLYCEROL-3P | EC 2.3.1.15; MetaCyc RXN-10462; also called Glycerol-3-phosphate O-acyltransferase; not balanced as written (MI:C:9/H:17/N:2/O:7/P:1|CI:-2); obsolete duplicate of rxn20934, rxn20935, rxn27902, rxn27903, rxn37683, rxn38288
rxn27902 | acyl-ACP:sn-glycerol-3-phosphate 1-O-acyltransferase | Glycerol-3-phosphate + Acyl-[acyl-carrier protein] <=> ACP + ACYL-SN-GLYCEROL-3P | EC 2.3.1.15; MetaCyc RXN-10462; also called Glycerol-3-phosphate O-acyltransferase; not balanced as written (MI:C:9/H:17/N:2/O:7/P:1|CI:-2); obsolete duplicate of rxn20934, rxn20935, rxn27901, rxn27903, rxn37683, rxn38288
rxn27903 | acyl-ACP:sn-glycerol-3-phosphate 1-O-acyltransferase | Glycerol-3-phosphate + Acyl-[acyl-carrier protein] <=> ACP + ACYL-SN-GLYCEROL-3P | EC 2.3.1.15; MetaCyc RXN-10462; also called Glycerol-3-phosphate O-acyltransferase; not balanced as written (MI:C:9/H:17/N:2/O:7/P:1|CI:-2); obsolete duplicate of rxn20934, rxn20935, rxn27901, rxn27902, rxn37683, rxn38288
rxn28231 | RXN-1381.d | Glycerol-3-phosphate + Fatty-Acyl-CoA <=> CoA + ACYL-SN-GLYCEROL-3P | EC 2.3.1.15; MetaCyc RXN-1381; also called 3-glycerophosphate acyltransferase; ACP:sn-glycerol-3-phosphate acyltransferase; acyl-CoA:sn-glycerol-3-phosphate 1-O-acyltransferase; alpha-glycerophosphate acyltransferase; obsolete duplicate of rxn23669, rxn23672, rxn28236, rxn28241, rxn37763, rxn38355
rxn28236 | RXN-1381.m | Glycerol-3-phosphate + Fatty-Acyl-CoA <=> CoA + ACYL-SN-GLYCEROL-3P | EC 2.3.1.15; MetaCyc RXN-1381; also called 3-glycerophosphate acyltransferase; ACP:sn-glycerol-3-phosphate acyltransferase; acyl-CoA:sn-glycerol-3-phosphate 1-O-acyltransferase; alpha-glycerophosphate acyltransferase; obsolete duplicate of rxn23669, rxn23672, rxn28231, rxn28241, rxn37763, rxn38355
rxn28237 | RXNQT-4382.m | Glycerol-3-phosphate + Palmitoyl-CoA <=> CoA + 1-Palmitoylglycerol 3-phosphate | EC 2.3.1.15; dG'0 0.8 +/- 0.6 kcal/mol (eQuilibrator); MetaCyc RXN-1381, RXN-20564; Rhea 35723, 35724, 35725, 35726; also called 3-glycerophosphate acyltransferase; ACP:sn-glycerol-3-phosphate acyltransferase; acyl-CoA:sn-glycerol-3-phosphate 1-O-acyltransferase; alpha-glycerophosphate acyltransferase
rxn28238 | RXNQT-4383.m | Glycerol-3-phosphate + strcoa <=> CoA + 1-octadecanoyl-sn-glycerol 3-phosphate | EC 2.3.1.15; dG'0 0.2 +/- 0.6 kcal/mol (eQuilibrator); MetaCyc RXN-1381; Rhea 37195, 37196, 37197, 37198; also called 3-glycerophosphate acyltransferase; ACP:sn-glycerol-3-phosphate acyltransferase; acyl-CoA:sn-glycerol-3-phosphate 1-O-acyltransferase; alpha-glycerophosphate acyltransferase; obsolete duplicate of rxn10204, rxn28243, rxn37191, rxn37762, rxn37765
rxn28241 | RXN-1381.r | Glycerol-3-phosphate + Fatty-Acyl-CoA <=> CoA + ACYL-SN-GLYCEROL-3P | EC 2.3.1.15; MetaCyc RXN-1381; also called 3-glycerophosphate acyltransferase; ACP:sn-glycerol-3-phosphate acyltransferase; acyl-CoA:sn-glycerol-3-phosphate 1-O-acyltransferase; alpha-glycerophosphate acyltransferase; obsolete duplicate of rxn23669, rxn23672, rxn28231, rxn28236, rxn37763, rxn38355
rxn28242 | RXNQT-4382.r | Glycerol-3-phosphate + Palmitoyl-CoA <=> CoA + 1-Palmitoylglycerol 3-phosphate | EC 2.3.1.15; dG'0 0.8 +/- 0.6 kcal/mol (eQuilibrator); MetaCyc RXN-1381, RXN-20564; Rhea 35723, 35724, 35725, 35726; also called 3-glycerophosphate acyltransferase; ACP:sn-glycerol-3-phosphate acyltransferase; acyl-CoA:sn-glycerol-3-phosphate 1-O-acyltransferase; alpha-glycerophosphate acyltransferase; obsolete duplicate of rxn28237, rxn37189, rxn37190, rxn37761, rxn37764
rxn28243 | RXNQT-4383.r | Glycerol-3-phosphate + strcoa <=> CoA + 1-octadecanoyl-sn-glycerol 3-phosphate | EC 2.3.1.15; dG'0 0.2 +/- 0.6 kcal/mol (eQuilibrator); MetaCyc RXN-1381; Rhea 37195, 37196, 37197, 37198; also called 3-glycerophosphate acyltransferase; ACP:sn-glycerol-3-phosphate acyltransferase; acyl-CoA:sn-glycerol-3-phosphate 1-O-acyltransferase; alpha-glycerophosphate acyltransferase; obsolete duplicate of rxn10204, rxn28238, rxn37191, rxn37762, rxn37765
rxn28967 | RXNQT-4384.m | 2 H+ + Glycerol-3-phosphate + 16:1-delta9-CoA <=> CoA + 1-(9Z-hexadecenoyl)-glycero-3-phosphate | EC 2.3.1.15; not balanced as written (CI:-2)
rxn28968 | RXNQT-4384.r | 2 H+ + Glycerol-3-phosphate + 16:1-delta9-CoA <=> CoA + 1-(9Z-hexadecenoyl)-glycero-3-phosphate | EC 2.3.1.15; not balanced as written (CI:-2); obsolete duplicate of rxn28967, rxn37857
rxn28970 | RXNQT-4385.m | Glycerol-3-phosphate + cis-octadec-9-enoyl-coa <=> CoA + 1-Acyl-sn-glycerol 3-phosphate | EC 2.3.1.15; dG'0 0.2 +/- 0.6 kcal/mol (eQuilibrator); MetaCyc RXN-15045
rxn28971 | RXNQT-4385.r | Glycerol-3-phosphate + cis-octadec-9-enoyl-coa <=> CoA + 1-Acyl-sn-glycerol 3-phosphate | EC 2.3.1.15; dG'0 0.2 +/- 0.6 kcal/mol (eQuilibrator); MetaCyc RXN-15045; obsolete duplicate of rxn28970, rxn37858
rxn28974 | RXNQT-4391.d | 2 H+ + Glycerol-3-phosphate + Oleoyl-ACPs <=> 1-Acyl-sn-glycerol 3-phosphate + ACP | EC 2.3.1.15; not balanced as written (CI:-2)
rxn33922 | Average MGDG Lipid | H2O + UDP-galactose + Glycerol-3-phosphate + 2 d <=> Phosphate + 2 CoA + MGDG + Uracil Diphosphate | EC 2.3.1.15, 2.3.1.51, 2.4.1.46, 3.1.3.4; not balanced as written (CPDFORMERROR)
rxn33923 | Average DGDG Lipid | H2O + 2 UDP-galactose + Glycerol-3-phosphate + 2 d <=> Phosphate + 2 CoA + 2,3-Di-O-acyl-1-O-(6-O-alpha-D-galactosyl-beta-D-galactosyl)-D- glycerol + 2 Uracil Diphosphate | EC 2.3.1.15, 2.3.1.51, 2.4.1.184, 2.4.1.46, 3.1.3.4; not balanced as written (CPDFORMERROR)
rxn33924 | Average SQDG Lipid | H2O + Glycerol-3-phosphate + UDP-6-sulfoquinovose + 2 d <=> Phosphate + 2 CoA + Sulfoquinovosyldiacyglycerol + Uracil Diphosphate | EC 2.3.1.15, 2.3.1.51, 3.1.3.4; not balanced as written (CPDFORMERROR)
rxn33925 | Average PG Lipid | 2 H2O + CTP + 2 Glycerol-3-phosphate + 2 C <=> 2 Phosphate + 2 CoA + CMP + Phosphatidylglycerol | EC 2.3.1.15, 2.3.1.51, 2.7.7.41, 2.7.8.5, 3.1.3.27; not balanced as written (CPDFORMERROR)
rxn33926 | Average PG Lipid | 2 H2O + CTP + 2 Glycerol-3-phosphate + 2 d <=> 2 Phosphate + 2 CoA + CMP + Phosphatidylglycerol | EC 2.3.1.15, 2.3.1.51, 2.7.7.41, 2.7.8.5, 3.1.3.27; not balanced as written (CPDFORMERROR)
rxn33928 | Average PI Lipid | H2O + CTP + Glycerol-3-phosphate + L-Inositol + 2 C <=> 2 CoA + PPi + CMP + Phosphatidylinositol | EC 2.3.1.15, 2.3.1.51, 2.7.7.41, 2.7.8.11; not balanced as written (CPDFORMERROR)
rxn33930 | Average PE Lipid | H2O + CTP + L-Serine + Glycerol-3-phosphate + 2 C <=> 2 CoA + CO2 + PPi + CMP + Phosphatidylethanolamine | EC 2.3.1.15, 2.3.1.51, 2.7.7.41, 2.7.8.8, 4.1.1.65; not balanced as written (CPDFORMERROR)
rxn34957 | glycerol-3-phosphate acyltransferase (C16:0) | 2 H+ + Glycerol-3-phosphate + Palmitoyl-ACP <=> ACP + 1-hexadecanoyl-sn-glycerol 3-phosphate | EC 2.3.1.15; BiGG G3PAT160; not balanced as written (CI:-1); obsolete duplicate of rxn08549
rxn37189 | acyl-CoA:sn-glycerol-3-phosphate 1-O-acyltransferase | Glycerol-3-phosphate + Palmitoyl-CoA <=> CoA + 1-Palmitoylglycerol 3-phosphate | EC 2.3.1.15; dG'0 0.8 +/- 0.6 kcal/mol (eQuilibrator); MetaCyc RXN-1381, RXN-20564; Rhea 35723, 35724, 35725, 35726; also called 3-glycerophosphate acyltransferase; ACP:sn-glycerol-3-phosphate acyltransferase; alpha-glycerophosphate acyltransferase; glycerol 3-phosphate acyltransferase; obsolete duplicate of rxn28237, rxn28242, rxn37190, rxn37761, rxn37764
rxn37190 | acyl-CoA:sn-glycerol-3-phosphate 1-O-acyltransferase | Glycerol-3-phosphate + Palmitoyl-CoA <=> CoA + 1-Palmitoylglycerol 3-phosphate | EC 2.3.1.15; dG'0 0.8 +/- 0.6 kcal/mol (eQuilibrator); MetaCyc RXN-1381, RXN-20564; Rhea 35723, 35724, 35725, 35726; also called 3-glycerophosphate acyltransferase; ACP:sn-glycerol-3-phosphate acyltransferase; alpha-glycerophosphate acyltransferase; glycerol 3-phosphate acyltransferase; obsolete duplicate of rxn28237, rxn28242, rxn37189, rxn37761, rxn37764
rxn37191 | acyl-CoA:sn-glycerol-3-phosphate 1-O-acyltransferase | Glycerol-3-phosphate + strcoa <=> CoA + 1-octadecanoyl-sn-glycerol 3-phosphate | EC 2.3.1.15; dG'0 0.2 +/- 0.6 kcal/mol (eQuilibrator); MetaCyc RXN-1381; Rhea 37195, 37196, 37197, 37198; also called 3-glycerophosphate acyltransferase; ACP:sn-glycerol-3-phosphate acyltransferase; alpha-glycerophosphate acyltransferase; glycerol 3-phosphate acyltransferase; obsolete duplicate of rxn10204, rxn28238, rxn28243, rxn37762, rxn37765
rxn37683 | acyl-ACP:sn-glycerol-3-phosphate 1-O-acyltransferase | Glycerol-3-phosphate + Acyl-[acyl-carrier protein] <=> ACP + ACYL-SN-GLYCEROL-3P | EC 2.3.1.15; MetaCyc RXN-10462; also called Glycerol-3-phosphate O-acyltransferase; not balanced as written (MI:C:9/H:17/N:2/O:7/P:1|CI:-2); obsolete duplicate of rxn20934, rxn20935, rxn27901, rxn27902, rxn27903, rxn38288
rxn37761 | RXN-1381.d.araexp.1-PALMITOYLGLYCEROL-3-PHOSPHATE_PALMITYL-COA | Glycerol-3-phosphate + Palmitoyl-CoA <=> CoA + 1-Palmitoylglycerol 3-phosphate | EC 2.3.1.15; dG'0 0.8 +/- 0.6 kcal/mol (eQuilibrator); MetaCyc RXN-1381, RXN-20564; Rhea 35723, 35724, 35725, 35726; also called 3-glycerophosphate acyltransferase; ACP:sn-glycerol-3-phosphate acyltransferase; acyl-CoA:sn-glycerol-3-phosphate 1-O-acyltransferase; alpha-glycerophosphate acyltransferase; obsolete duplicate of rxn28237, rxn28242, rxn37189, rxn37190, rxn37764
rxn37762 | RXN-1381.d.araexp.CPD0-2113_STEAROYL-COA | Glycerol-3-phosphate + strcoa <=> CoA + 1-octadecanoyl-sn-glycerol 3-phosphate | EC 2.3.1.15; dG'0 0.2 +/- 0.6 kcal/mol (eQuilibrator); MetaCyc RXN-1381; Rhea 37195, 37196, 37197, 37198; also called 3-glycerophosphate acyltransferase; ACP:sn-glycerol-3-phosphate acyltransferase; acyl-CoA:sn-glycerol-3-phosphate 1-O-acyltransferase; alpha-glycerophosphate acyltransferase; obsolete duplicate of rxn10204, rxn28238, rxn28243, rxn37191, rxn37765
rxn37763 | sn-glycerol-3-phosphate acyltransferase | Glycerol-3-phosphate + Fatty-Acyl-CoA <=> CoA + ACYL-SN-GLYCEROL-3P | EC 2.3.1.15; MetaCyc RXN-1381; also called 3-glycerophosphate acyltransferase; ACP:sn-glycerol-3-phosphate acyltransferase; acyl-CoA:sn-glycerol-3-phosphate 1-O-acyltransferase; alpha-glycerophosphate acyltransferase; obsolete duplicate of rxn23669, rxn23672, rxn28231, rxn28236, rxn28241, rxn38355
rxn37764 | RXNQT-4382.v | Glycerol-3-phosphate + Palmitoyl-CoA <=> CoA + 1-Palmitoylglycerol 3-phosphate | EC 2.3.1.15; dG'0 0.8 +/- 0.6 kcal/mol (eQuilibrator); MetaCyc RXN-1381, RXN-20564; Rhea 35723, 35724, 35725, 35726; also called 3-glycerophosphate acyltransferase; ACP:sn-glycerol-3-phosphate acyltransferase; acyl-CoA:sn-glycerol-3-phosphate 1-O-acyltransferase; alpha-glycerophosphate acyltransferase; obsolete duplicate of rxn28237, rxn28242, rxn37189, rxn37190, rxn37761
rxn37765 | RXNQT-4383.v | Glycerol-3-phosphate + strcoa <=> CoA + 1-octadecanoyl-sn-glycerol 3-phosphate | EC 2.3.1.15; dG'0 0.2 +/- 0.6 kcal/mol (eQuilibrator); MetaCyc RXN-1381; Rhea 37195, 37196, 37197, 37198; also called 3-glycerophosphate acyltransferase; ACP:sn-glycerol-3-phosphate acyltransferase; acyl-CoA:sn-glycerol-3-phosphate 1-O-acyltransferase; alpha-glycerophosphate acyltransferase; obsolete duplicate of rxn10204, rxn28238, rxn28243, rxn37191, rxn37762